Compound: Methyl caffeate
KEGG compound C10477

Properties
* Formula: C10H10O4
* Exact mass: 194.0579
* Mol weight: 194.184

Cross-references
* CAS: 3843-74-1
* PubChem: 12660
* ChEBI: 6856
* KNApSAcK: C00002759
* 3DMET: B03882
* NIKKAJI: J46.681F
